Organism: Homo sapiens

Steps in order:

(1) p-Y817 of p-5Y-NTRK2 recruits PLCG1
Autophosphorylated tyrosine Y817 of NTRK2 (corresponds to Y785 of the mature rat Ntrk2) is a docking site for PLCG1 (PLCgamma1), an activator of signaling via secondary messengers DAG and IP3 (Minichiello et al. 1998, McCarthy and Feinstein 1999, Minichiello et al. 2002). PLCG1 is recruited to Y817 of NTRK2 in response to BDNF stimulation (Minichiello et al. 1998, McCarthy and Feinstein 1999) and is also recruited to NTF4-activated NTRK2 (Minichiello et al. 1998). Recruitment on PLCG1 to NTRK2 in response to stimulation by NTF3 has not been examined.
PLCG1 + BDNF,NTF4:p-5Y-NTRK2 => BDNF,NTF4:p-5Y-NTRK2:PLCG1
Location: plasma membrane
Where:
  BDNF,NTF4:p-5Y-NTRK2 = any of BDNF:p-5Y-NTRK2 homodimer, NT-4:p-5Y-TRKB homodimer
  BDNF:p-5Y-NTRK2 homodimer = complex of p-5Y-NTRK2, BDNF:p-5Y-TRKB
  p-5Y-NTRK2: with O4'-phospho-L-tyrosine at 516, O4'-phospho-L-tyrosine at 702, O4'-phospho-L-tyrosine at 706, O4'-phospho-L-tyrosine at 707, O4'-phospho-L-tyrosine at 817
  BDNF:p-5Y-TRKB = complex of p-5Y-NTRK2, BDNF homodimer
  BDNF homodimer = complex of 2 BDNF
  NT-4:p-5Y-TRKB homodimer = complex of NT-4:p-5Y-TRKB, p-5Y-NTRK2
  NT-4:p-5Y-TRKB = complex of NTF4 homodimer, p-5Y-NTRK2
  NTF4 homodimer = complex of 2 NTF4
  BDNF,NTF4:p-5Y-NTRK2:PLCG1 = complex of PLCG1, BDNF,NTF4:p-5Y-NTRK2
PMID: 12367511, 9728915, 10533983
Follows, from another pathway: BDNF-bound NTRK2 dimers trans-autophosphorylate; NTF3-bound NTRK2 dimers trans-autophosphorylate; NTF4-bound NTRK2 dimers trans-autophosphorylate
Leads to: step 2

(2) NTRK2 phosphorylates PLCG1
Ligand-activated NTRK2 (TRKB) phosphorylates PLCG1 (PLCgamma1). Direct phosphorylation of PLCG1 by NTF3-stimulated NTRK2 on PLCG1 tyrosine residues Y783 and Y1253 was demonstrated using rat Ntrk2 and Plcg1. Phosphorylation of Y771 of PLCG1 was indirectly inferred (Middlemas et al. 1994). While phosphorylation of tyrosine residue Y472 of PLCG1 by NTRK2 has not been examined, it is assumed based on similarity with other receptor tyrosine kinases and requirements for the catalytic activity of PLCG1.
PLCG1 signaling is activated in response to BDNF-mediated activation of the NTRK2 receptor (Eide et al. 1996, Yamada et al. 2002) and involves NTRK2-mediated phosphorylation of PLCG1 (McCarthy and Feinstein 1999, Yuen and Mobley 1999).
Activation of NTRK2 signaling by NTF4 (NT-4) also results in tyrosine phosphorylation of PLCG1 (Yuen and Mobley 1999).
BDNF,NTF4:p-5Y-NTRK2:PLCG1 [plasma membrane] + 4 ATP [cytosol] => BDNF,NTF4:p-5Y-NTRK2:p-4Y-PLCG1 [plasma membrane] + 4 ADP [cytosol]
Enzyme or catalyst: BDNF,NTF4:p-5Y-NTRK2:PLCG1 [plasma membrane], protein tyrosine kinase activity (active unit: BDNF,NTF4:p-5Y-NTRK2) (EC 2.7.10.2)
Where:
  BDNF,NTF4:p-5Y-NTRK2:p-4Y-PLCG1 = complex of BDNF,NTF4:p-5Y-NTRK2, p-PLCG1
  p-PLCG1: with O4'-phospho-L-tyrosine at 472, O4'-phospho-L-tyrosine at 771, O4'-phospho-L-tyrosine at 783, O4'-phospho-L-tyrosine at 1253
PMID: 11432792, 8106527, 10486198, 8627351, 10533983
Leads to: step 3

(3) Activated PCLG1 dissociates from NTRK2
Based on the accepted model of PLCgamma1 (PLCG1) signaling, although this has not been tested in the context of the NTRK2 (TRKB) receptor-mediated activation of PLCG1, phosphorylated, active, PLCG1 dissociates from the receptor tyrosine kinase and catalyzes formation of DAG and IP3 second messengers (Carpener and Ji 1999).
BDNF,NTF4:p-5Y-NTRK2:p-4Y-PLCG1 => p-PLCG1 + BDNF,NTF4:p-5Y-NTRK2
Location: plasma membrane
PMID: 10579907

Members (4): BDNF, NTF4, NTRK2, PLCG1

These steps make up the pathway: Activated NTRK2 signals through PLCG1
Reactome R-HSA-9026527; GO: neurotrophin TRK receptor signaling pathway (GO:0048011)

Part of: Signaling by NTRK2 (TRKB)

Activation of the neurotrophin receptor NTRK2 (TRKB) by BDNF or NTF4 triggers downstream PLCgamma (PLCG1) signaling, resulting in formation of secondary messengers DAG and IP3 (Eide et al. 1996, Minichiello et al. 1998, McCarthy and Feinstein 1999, Yuen and Mobley 1999, Minichiello et al. 2002, Yamada et al. 2002).
PMID: 11432792, 10486198, 12367511, 9728915, 8627351, 10533983